Sp1 (MGI:MGI:98372)
GO-CAM causal activity model. Organism: Mus musculus.

Annotated activities:
- Sp1 has DNA binding; input Cldn19 [PMID 15589828]
- Sp1 has DNA binding; occurs in macrophage [PMID 16886906]
- Sp1 has DNA binding [PMID 14667815]
- Sp1 has DNA-binding transcription activator activity, RNA polymerase II-specific; input Dmd [PMID 19943855]
- Sp1 has DNA-binding transcription factor activity [PMID 15282343]
- Sp1 has DNA-binding transcription factor activity, RNA polymerase II-specific; occurs in SO:0001668 [PMID 22331133]
- Sp1 has RNA polymerase II cis-regulatory region sequence-specific DNA binding; input Rag2 [PMID 15094381]
- Sp1 has RNA polymerase II cis-regulatory region sequence-specific DNA binding; input Pola1 [PMID 11004506]
- Sp1 has RNA polymerase II cis-regulatory region sequence-specific DNA binding; input B4galt1 [PMID 8617793]
- Sp1 has RNA polymerase II cis-regulatory region sequence-specific DNA binding [PMID 17670746]
- Sp1 has cis-regulatory region sequence-specific DNA binding; input Tert [PMID 15511642]
- Sp1 has cis-regulatory region sequence-specific DNA binding [PMID 9705320]
- Sp1 has cis-regulatory region sequence-specific DNA binding; input Dmd [PMID 19943855]
- Sp1 has double-stranded DNA binding [PMID 15282343]
- Sp1 acts causally upstream of or within mRNA transcription by RNA polymerase II [PMID 22331133]
- Sp1 acts causally upstream of or within positive regulation of DNA-templated transcription [PMID 15282343]
- Sp1 acts causally upstream of or within embryonic placenta development (results in development of placenta) [PMID 17584888]
- Sp1 acts causally upstream of or within trophectodermal cell differentiation (occurs in extraembryonic component; results in acquisition of features of trophoblast cell) [PMID 17584888]
- Sp1 acts causally upstream of or within in utero embryonic development [PMID 17584888]
- Sp1 acts causally upstream of or within embryonic skeletal system development (results in development of skeleton) [PMID 17584888]
- Sp1 acts causally upstream of or within enucleate erythrocyte differentiation (occurs in blood; results in acquisition of features of erythrocyte) [PMID 17584888]
- Sp1 acts causally upstream of or within positive regulation of transcription by RNA polymerase II (input Col1a1) [PMID 1524678]
- Sp1 acts causally upstream of or within liver development (results in development of liver) [PMID 17584888]
- Sp1 acts causally upstream of or within lung development (results in development of lung) [PMID 17584888]
- Sp1 acts causally upstream of or within trophectodermal cell differentiation (occurs in placenta; results in acquisition of features of trophoblast cell) [PMID 17584888]
- Sp1 acts causally upstream of or within embryonic camera-type eye morphogenesis [PMID 17584888]
- Sp1 acts causally upstream of or within positive regulation of transcription by RNA polymerase II (input Msx1) [PMID 15663180]
- Sp1 acts causally upstream of or within ossification [PMID 17584888]
- Sp1 acts causally upstream of or within embryonic placenta development (results in development of extraembryonic component) [PMID 17584888]
- Sp1 acts causally upstream of or within regulation of DNA-templated transcription [PMID 12119294]
- Sp1 acts causally upstream of or within definitive hemopoiesis (occurs in blood) [PMID 17584888]
- Sp1 acts causally upstream of or within megakaryocyte differentiation (results in acquisition of features of megakaryocyte progenitor cell) [PMID 17584888]
- Sp1 acts causally upstream of or within embryonic process involved in female pregnancy [PMID 17584888]
- Sp1 has protein binding; input Purb [PMID 15282343]
- Sp1 has protein binding; input Pura [PMID 15282343]
- Sp1 has protein binding; input Msx3 [PMID 1909605]
- Sp1 has sequence-specific DNA binding [PMID 11071760]
Other statements:
- Sp1 (located in nucleus) [PMID 11004506]